# IL2RB-JAK3 complex

Organism: Homo sapiens
Source: CORUM
Cell line: human NK-like cell line YT, NK3.3 cells, COS-7 cells transfected with human Jak3
Purification: coimmunoprecipitation
Reference: PMID 7973658

Janus kinase (JAK) is a family of cytoplasmic non-receptor tyrosine kinases that includes four members, namely JAK1, JAK2, JAK3, and TYK2. The JAKs transduce cytokine signaling through the JAK-STAT pathway, which regulates the transcription of several genes involved in inflammatory, immune, and cancer conditions (PMID: 35631587). Two Janus family protein tyrosine kinases (PTKs), Jak1 and Jak3, were shown to associate with IL2RB and IL2RG, respectively, and their PTK activities are increased after IL-2 stimulation. It is likely that Jak3 has to be brought into proximity to Jak1 for its phosphorylation and activation and that this event is mediated by the ligand-induced heterodimerization of IL2RB and IL2RG chains. These findings suggest the obligatory role of Jak3 in Jak1 activation (PMID: 7568005). IL-2 induced Jak3-IL2RB and increased Jak3-IL2RG-associations. Truncations of IL2RG and a gamma chain point mutation, causing moderate X-linked combined immunodeficiency (XCID), decreased IL2RG-Jak3 association (PMID: 7973658).

Subunits (2):
- IL2RB (interleukin 2 receptor subunit beta): Interleukin-2 receptor subunit beta
- JAK3 (Janus kinase 3): Tyrosine-protein kinase JAK3

Functions: interleukin-2 receptor binding; protein phosphorylation; cytokine-mediated signaling pathway; activation of Janus kinase activity; protein tyrosine kinase binding
Disease: Mutations of Jak3 may result in X-linked severe combined immuno-deficiency (XSCID)-like phenotype (PMID: 7973658).
Drugs: The JAK3 inhibitor delgocitinib shows one conventional hydrogen bond with Leu905 and an electrostatic interaction (attractive charge) with Asp967. A high inhibitory activity against JAK3 was found with with peficitinib and tofacitinib (drugs with drug targets JAK1, JAK2, and JAK3 against Rheumatoid arthritis, Psoriatic arthritis, Ulcerative colitis, Juvenile idiopathic arthritis, Ankylosing spondylitis). Ritlecitinib is an irreversible inhibitor of JAK3, which is currently under evaluation in clinical trials in humans. The inhibitory activity of ritlecitinib was mediated by a covalent interaction with Cys909 residue in JAK3 (PMID: 35631587).
